Targeting of signaling pathways by arsenic trioxide in chronic lymphocytic leukemia cells
Arsenic Trioxide and the PI3K/AKT Pathway in Chronic Lymphocytic Leukemia. Dennis J. Goussetis, et al. Clin Cancer Res. ;16(17):4311-4312. PMC2932783, Figure 1

Targeting of signaling pathways by arsenic trioxide in chronic lymphocytic leukemia cells. Activation of the JNK MAPK pathway is required for induction of apoptosis of CLL cells. Arsenic trioxide treatment of leukemic cells also results in inhibition of the PI 3’K/AKT pathway; and pharmacological targeting of this pathway enhance the antileukemic effects of arsenic trioxide. The potential involvement of other MAPK pathways, such as the p38 MAPK and MEK/ERK pathways which play important roles in control of growth and survival of other types of leukemic cells, in the regulation ATO-dependent responses in CLL cells remains to be defined.

Text mining of the figure suggests these Homo sapiens genes: MTOR, XIAP, PTEN
